Curated chemical-gene interactions, Comparative Toxicogenomics Database
Organism: Homo sapiens

The compound affects the activity of protein:
- TP53 (PMID 35435491)

Interactions in context:
- the compound inhibits the reaction [IYD protein results in increased metabolism of Monoiodotyrosine] (PMID 33352258)

Compound: fluorophene (MeSH C013535)
